dragon's blood
Rattus norvegicus, Comparative Toxicogenomics Database, MeSH C525191

Dragon's blood results in decreased expression of protein:
- Ptgs2 (PMID 22198006)

Dragon's blood results in decreased expression of mRNA:
- Tac1 (PMID 22198006)

Interactions in context:
- dragon's blood inhibits the reaction [KNG1 results in increased secretion of TAC1 protein] (PMID 22198006)
- dragon's blood inhibits the reaction [Carrageenan results in increased expression of PTGS2 protein] (PMID 22198006)
- dragon's blood inhibits the reaction [Capsaicin results in increased secretion of TAC1 protein] (PMID 22198006)
